MNXR203371: indigoidine synthase

Reaction: 2 FMNH2 + 2 diphosphate + indigoidine + 2 AMP + 2 H2O = 2 FMN + 2 L-glutamine + 2 ATP + O2
Mass and charge balanced.
Compounds:
- FMNH2 (MNXM1107623; chebi:57618), C17H21N4O9P, charge -2, SMILES CC1=C(C)C=C2C(=C1)NC1=C(NC(=O)NC1=O)N2C[C@H](O)[C@H](O)[C@H](O)COP(=O)([O-])[O-]
- diphosphate (MNXM11; chebi:33019), HO7P2, charge -3, SMILES [H]OP(=O)([O-])OP(=O)([O-])[O-]
- indigoidine (MNXM156781; chebi:79296), C10H8N4O4, charge 0, SMILES NC1=C/C(=C2/C=C(N)C(=O)NC2=O)C(=O)NC1=O
- AMP (MNXM728294; chebi:456215), C10H12N5O7P, charge -2, SMILES NC1=NC=NC2=C1N=CN2[C@@H]1O[C@H](COP(=O)([O-])[O-])[C@@H](O)[C@H]1O
- H2O (WATER; mnx:WATER), H2O, charge 0, SMILES [H]O[H]
- FMN (MNXM1364148; chebi:58210), C17H18N4O9P, charge -3, SMILES CC1=C(C)C=C2C(=C1)N=C1C(=O)[N-]C(=O)N=C1N2C[C@H](O)[C@H](O)[C@H](O)COP(=O)([O-])[O-]
- L-glutamine (MNXM37; chebi:58359), C5H10N2O3, charge 0, SMILES NC(=O)CC[C@H]([NH3+])C(=O)[O-]
- ATP (MNXM3; chebi:30616), C10H12N5O13P3, charge -4, SMILES NC1=NC=NC2=C1N=CN2[C@@H]1O[C@H](COP(=O)([O-])OP(=O)([O-])OP(=O)([O-])[O-])[C@@H](O)[C@H]1O
- O2 (MNXM735438; chebi:15379), O2, charge 0, SMILES O=O
EC numbers: 4.3.3.9 (indigoidine synthase)

The same reaction in each source database:
- Rhea 81499: 2 FMN + 2 L-glutamine + 2 ATP + O2 = indigoidine + 2 FMNH2 + 2 AMP + 2 diphosphate + 2 H2O
